MNXR119993: gamma-D-glutamyl-L-lysine dipeptidyl-peptidase

Reaction: a peptide with an N-terminal L-Ala-gamma-D-Glu-L-lys (MNXM148826) + H2O (WATER) = a peptide with an N-terminal L-lysine (MNXM148829) + L-alanyl-D-glutamate (MNXM3630)
Mass and charge balanced.
EC numbers: 3.4.14.13 (gamma-D-glutamyl-L-lysine dipeptidyl-peptidase)

The same reaction in each source database:
- MetaCyc RXN-16287: a peptide with an N-terminal L-Ala-gamma-D-Glu-L-lys + H2O => L-alanyl-D-glutamate + a peptide with an N-terminal L-lysine
